D-Galacturonate (cpd00280) in ModelSEED biochemistry

formula C6H9O7, charge -1, mass 193.0; SMILES O=C([O-])[C@H]1OC(O)[C@H](O)[C@@H](O)[C@H]1O; InChIKey AEMOLEFTQBMNLQ-YMDCURPLSA-M

Synonyms: aldehydo-D-galacturonate; D-Galactopyranuronate; D-Galacturonic acid; D-galactopyranuronate; D-galactopyranuronic acid; D-galacturonic acid; D-galaturonate; galaturonate

KEGG C00333; MetaCyc CPD-15633, D-GALACTURONATE, D-Galactopyranuronate; ChEBI 12952, 75525; BiGG galur

Formed in:
- H2O + D-Galacturonolactone => H+ + D-Galacturonate (rxn01458)
- H2O + Digalacturonate <=> 2 D-Galacturonate (rxn05122, EC 3.2.1.67)
- H+ [outside] + D-Galacturonate [outside] <=> H+ [inside] + D-Galacturonate [inside] (rxn05673, EC 2.A.1.14.-)
- H2O => D-Galacturonate (rxn06064, EC 3.2.1.15, 3.2.1.67)
- H2O => D-Galacturonate + 5-Dehydro-4-deoxy-D-glucuronate (rxn07088, EC 4.2.2.6)
- NADP + L-Galactonate <=> NADPH + H+ + D-Galacturonate (rxn07491, EC 1.1.1.-, 1.1.1.365)
- D-Galacturonate [inside] <=> D-Galacturonate [outside] (rxn08589)
- H+ [outside] + galacturonate [outside] <=> H+ [inside] + D-Galacturonate [inside] (rxn11100)
- H2O + Pectin <=> D-Galacturonate (rxn13253)
- H2O + Pectate <=> D-Galacturonate (rxn15598, EC 3.2.1.15, 3.2.1.67)
- H2O + D-Galacturonate 1-phosphate => Phosphate + D-Galacturonate (rxn21438)
- Digalacturonate => D-Galacturonate + 5-keto-4-deoxyuronate (rxn21843, EC 4.2.2.-)
- H2O + trigalacturonate <=> D-Galacturonate + 4-(4-Deoxy-alpha-D-gluc-4-enuronosyl)-D-galacturonate (rxn21844, EC 4.2.2.-)
- galacturonate <=> D-Galacturonate (rxn40958)
- Rhamnogalacturonans-I <=> Galactose + D-Galacturonate + L-Rhamnose + L-Arabinofuranose (rxn43579)
- 2 H2O + Xylogalacturonan <=> D-Galacturonate + beta-Xyl-(1->3)-D-GalA (rxn44777)
- Digalacturonate => D-Galacturonate + 5-Dehydro-4-deoxy-D-glucuronate (rxn46654)
- Pectin <=> Methanol + D-Galacturonate + 5-Dehydro-4-deoxy-D-glucuronate (rxn48563)
- D-Galacturonate <=> D-Galacturonate (rxn60774)
Consumed in:
- ATP + D-Galacturonate <=> ADP + H+ + D-Galacturonate 1-phosphate (rxn01455, EC 2.7.1.44)
- H2O + NAD + D-Galacturonate <=> NADH + 2 H+ + D-Mucic acid (rxn01456, EC 1.1.1.203)
- D-Galacturonate <=> D-Tagaturonate (rxn01457, EC 5.3.1.12)
- NADH + H+ + D-Galacturonate <=> NAD + L-Galactonate (rxn21751)
- 0.144 Galactose + 0.3 D-Mannose + 1.248 Xylose + 0.166 Glucuronate + 0.548 D-Arabinose + 0.166 D-Galacturonate + 3.253 alpha-D-Glucose <=> Hemicellulose (rxn31594)